Regulon: SAM_alpha regulon
Species: Rhodobacter sphaeroides 2.4.1
Database: RegPrecise 3
Biological process: Methionine biosynthesis
Effector: S-adenosylmethionine
Regulator family: RF00521
Regulog: SAM_alpha - Rhodobacterales
Regulator type: RNA regulatory element
Size: 1 genes in 1 operons
Method: comparative genomics reconstruction; positions are relative to the first gene's start codon

Regulated operons:
- metY. Element: GCAAAAGCCGTGGTG... at -91 (score 59). Genes: metY (RSP_1851): O-succinylhomoserine sulfhydrylase (EC 2.5.1.48) / O-acetylhomoserine sulfhydrylase (EC 2.5.1.49).
